Expression of genes involved in the fibroblast growth factor (FGF) signaling pathway during goat pre-implantation development
Stage-Specific Profiling of Transforming Growth Factor-β, Fibroblast Growth Factor and Wingless-int Signaling Pathways during Early Embryo Development in The Goat . Pouria HosseinNia, et al. Cell J. 2016 Winter;17(4):648-658. PMC4746415, F2

Expression of genes involved in the fibroblast growth factor (FGF) signaling pathway during goat pre-implantation development. qRT-PCR indicates low or lack of Rex1 expression during the8-16 cell stage; Akt, Gata4, Sox2 and Erk1/2 in the day-7 (D7) blastocyst stage; and Akt, Rex1, Oct4 and Sox2 in the day-14 (D14) blastocyststage.

Text mining of the figure suggests these Homo sapiens genes: NANOG, CDC25A, SOX2, CDX2, GATA4
Text mining of the figure suggests these Mus musculus genes: ras, Nanog, Cdc25a, ocd, Sox2, Cdx2, Gata4
